ADAM10 (Homo sapiens): relations recorded in PhosphoSitePlus

ADAM10 has its phosphorylation controlled by MAP4K4 [PMID 23749302, 36922678].